Organism: Pseudomonas putida (strain W619)

Sub-pathway: 1-deoxy-D-xylulose 5-phosphate from D-glyceraldehyde 3-phosphate and pyruvate
Step 1 of 1: 1-deoxy-D-xylulose-5-phosphate synthase, gene dxs (PputW619_0579), UniProt B1J3G4, EC 2.2.1.7
  D-glyceraldehyde 3-phosphate + pyruvate + H(+) = 1-deoxy-D-xylulose 5-phosphate + CO2 [RHEA:12605]
  Cofactors: Mg(2+), thiamine diphosphate
  Function: Catalyzes the acyloin condensation reaction between C atoms 2 and 3 of pyruvate and glyceraldehyde 3-phosphate to yield 1-deoxy-D-xylulose-5-phosphate (DXP).
  Evidence for the pathway: by sequence model

Pathway: 1-deoxy-D-xylulose 5-phosphate biosynthesis (metabolic intermediate biosynthesis) in Pseudomonas putida (strain W619).
